heptaprenyl diphosphate biosynthesis (MetaCyc pathway; reactions matched in BKMS-react)

1. (2E,6E)-farnesyl diphosphate + 4 isopentenyl diphosphate = 4 diphosphate + all-trans-heptaprenyl diphosphate
   enzyme: heptaprenyl diphosphate synthase (EC 2.5.1.30) [Bacillus subtilis subsp. subtilis str. 168 hepS, hepT]; trifunctional (all-E)-isoprenyl diphospate synthase (EC 2.5.1.B41)
   note: 4-step reaction   see R02061+R07475+R05613+R05612; natural substrates
   ids: KEGG R09247; MetaCyc TRANS-HEXAPRENYLTRANSTRANSFERASE-RXN; SABIO-RK 13830; BRENDA BR47476
Gene names in square brackets are Swiss-Prot proteins with that EC number.